Reaction: H+ + NADPH + Glutathione-4-oxonon-2-enal <-> NADP+ + Glutathione-1-hydroxynon-2-en-4-one (SABIO-RK)

Homo sapiens: carbonyl reductase (NADPH) (EC 1.1.1.184), CBR1 (P16152), CBR3 (O75828). Source: Human Carbonyl Reductase Catalyzes Reduction of 4-Oxonon-2-enal (PMID 15476404).
  NADPH + Glutathione-4-oxonon-2-enal => NADP+ + Glutathione-1-hydroxynon-2-en-4-one; recombinant; pH 7.4, 37 °C; Vmax 3.567e-06 ± 3.6e-07 mol s^-1 g^-1, kcat/Km(Glutathione-4-oxonon-2-enal) 436.7 M^-1 s^-1, concentration(NADPH) 0.0005 M, concentration(Glutathione-4-oxonon-2-enal) 7.6e-05 to 0.00076 M, Km(Glutathione-4-oxonon-2-enal) 0.000329 ± 7.75e-05 M, kcat 0.1427 ± 0.0144 s^-1